Curated chemical-gene interactions, Comparative Toxicogenomics Database
Organism: Rattus norvegicus

The compound results in increased secretion of protein:
- Aifm2, Diablo (PMID 14987999)

Interactions in context:
- Butylated Hydroxytoluene inhibits the reaction [the compound results in increased secretion of AIFM2 protein] (PMID 14987999)
- 3-hydroxy-4-pentenoic acid promotes the reaction [the compound results in increased cleavage of and results in increased activity of CASP3 protein] (PMID 10783138)
- Butylated Hydroxytoluene inhibits the reaction [the compound results in increased cleavage of and results in increased activity of CASP3 protein] (PMID 10783138)
- the compound results in increased cleavage of and results in increased activity of CASP3 protein (PMID 10783138)
- Butylated Hydroxytoluene inhibits the reaction [the compound results in increased secretion of DIABLO protein] (PMID 14987999)
- TNF protein results in increased abundance of the compound (PMID 10783138)

Compound: ganglioside, GD3 (MeSH C026226)
